Ligand: fibroblast growth factor 11 (FGF11)
Organism: Homo sapiens

Receptors in cell-cell communication lists:
- FGFR1-4: listed by Kirouac 2010